MNXR175057: xenobiotic-transporting ATPase

Reaction: H(+) [side 1] + ADP [side 1] + neopentalenolactone [side 2] + phosphate [side 1] = ATP [side 1] + neopentalenolactone [side 1] + H2O [side 1]
Mass and charge balanced. Transport between compartments.
Compounds:
- H(+) (MNXM1; mnx:PROTON), H, charge 1, SMILES [H+]
- ADP (MNXM40333; chebi:456216), C10H12N5O10P2, charge -3, SMILES NC1=NC=NC2=C1N=CN2[C@@H]1O[C@H](COP(=O)([O-])OP(=O)([O-])[O-])[C@@H](O)[C@H]1O
- neopentalenolactone (MNXM64397; metacycM:CPD-13639), C15H15O5, charge -1, SMILES CC1=C[C@@]23C(C=C(C(=O)[O-])[C@@H]2CC(=O)O[C@]32CO2)C1C
- phosphate (MNXM9; chebi:43474), HO4P, charge -2, SMILES [H]OP(=O)([O-])[O-]
- ATP (MNXM3; chebi:30616), C10H12N5O13P3, charge -4, SMILES NC1=NC=NC2=C1N=CN2[C@@H]1O[C@H](COP(=O)([O-])OP(=O)([O-])OP(=O)([O-])[O-])[C@@H](O)[C@H]1O
- H2O (WATER; mnx:WATER), H2O, charge 0, SMILES [H]O[H]
EC numbers: 3.6.3.44 (Transferred entry: 7.6.2.2)

The same reaction in each source database:
- ModelSEED rxn18754 (xenobiotic-transporting ATPase; 3.6.3.44-RXN.ce.metaexp.CPD-13639_CPD-13639; ATP phosphohydrolase (steroid-exporting); ATP phosphohydrolase (xenobiotic-exporting); MDR protein; P-glycoprotein; PDR protein; multidrug-resistance protein; pleiotropic-drug-resistance protein; steroid-transporting ATPase): H2O [inside] + ATP [inside] + neopentalenolactone [inside] = ADP [inside] + Phosphate [inside] + H+ [inside] + neopentalenolactone [outside]
